Post-translational protein modification

Organism: Homo sapiens
Source: Reactome R-HSA-597592; GO: post-translational protein modification (GO:0043687)

Parent pathway: Metabolism of proteins
Child pathways:
- RAB geranylgeranylation
- Deubiquitination
- Protein lipoylation
- Post-translational protein phosphorylation
- Neddylation
- O-linked glycosylation
- Post-translational modification: synthesis of GPI-anchored proteins
- Carboxyterminal post-translational modifications of tubulin
- Protein methylation
- Gamma carboxylation, hypusinylation, hydroxylation, and arylsulfatase activation
- Proteasome assembly
- Asparagine N-linked glycosylation
- SUMOylation
- Protein ubiquitination

After translation, many newly formed proteins undergo further covalent modifications that alter their functional properties. Modifications associated with protein localization include the attachment of oligosaccharide moieties to membrane-bound and secreted proteins (N-linked and O-linked glycosylation), the attachment of lipid (RAB geranylgeranylation) or glycolipid moieties (GPI-anchored proteins) that anchor proteins to cellular membranes, and the vitamin K-dependent attachment of carboxyl groups to glutamate residues. Modifications associated with functions of specific proteins include gamma carboxylation of clotting factors, hypusine formation on eukaryotic translation initiation factor 5A, conversion of a cysteine residue to formylglycine (arylsulfatase activation), methylation of lysine and arginine residues on non-histone proteins (protein methylation), protein phosphorylation by secretory pathway kinases, and carboxyterminal modifications of tubulin involving the addition of polyglutamate chains.
Protein ubiquitination and deubiquitination play a major role in regulating protein stability and, together with SUMOylation and neddylation, can modulate protein function as well.

Genes (sub-pathways included) (1469): A4GNT, AAAS, ABRAXAS1, ABRAXAS2, ACTB, ACTL6A, ACTR10, ACTR1A, ACTR5, ACTR8, ADAM10, ADAMTS1, ADAMTS10, ADAMTS12, ADAMTS13, ADAMTS14, ADAMTS15, ADAMTS16, ADAMTS17, ADAMTS18, ADAMTS19, ADAMTS2, ADAMTS20, ADAMTS3, ADAMTS4, ADAMTS5, ADAMTS6, ADAMTS7, ADAMTS8, ADAMTS9, ADAMTSL1, ADAMTSL2, ADAMTSL3, ADAMTSL4, ADAMTSL5, ADRB2, ADRM1, AFP, AGBL1, AGBL2, AGBL3, AGBL4, AGBL5, AGTPBP1, AHSG, ALB, ALG1, ALG10, ALG10B, ALG11, ALG12, ALG13, ALG14, ALG2, ALG3, ALG5, ALG6, ALG8, ALG9, ALPG, ALPI, ALPL, AMBN, AMDHD2, AMELX, AMER1, AMFR, AMTN, ANK1, ANK2, ANK3, ANKRD28, ANKRD9, ANO8, APC, APLP2, APOA1, APOA2, APOA5, APOB, APOE, APOL1, APP, AR, ARCN1, AREG, ARF1, ARF3, ARF4, ARF5, ARFGAP1, ARFGAP2, ARFGAP3, ARRB1, ARRB2, ARSA, ARSB, ARSD, ARSF, ARSG, ARSH, ARSI, ARSJ, ARSK, ARSL, ART3, ART4, ASB1, ASB10, ASB11, ASB12, ASB13, ASB14, ASB15, ASB16, ASB17, ASB18, ASB2, ASB3, ASB4, ASB5, ASB6, ASB7, ASB8, ASB9, ASGR1, ASGR2, ASPH, ASXL1, ASXL2, ATXN3, ATXN3L, ATXN7, AURKA, AURKB, AXIN1, AXIN2, B3GALNT2, B3GLCT, B3GNT2, B3GNT3, B3GNT4, B3GNT5, B3GNT6, B3GNT7, B3GNT8, B3GNT9, B4GALNT2, B4GALT1, B4GALT2, B4GALT3, B4GALT4, B4GALT5, B4GALT6, B4GAT1, BABAM1, BABAM2, BAP1, BARD1, BCL10, BECN1, BET1, BET1L, BGLAP, BIRC2, BIRC3, BIRC5, BLM, BMI1, BMP15, BMP4, BPIFB2, BRCA1, BRCC3, BST1, BTBD1, BTBD6, BTRC, C1GALT1, C1GALT1C1, C3, C4A, CALM1, CALR, CALU, CAMKMT, CAND1, CANX, CAPZA1, CAPZA2, CAPZA3, CAPZB, CASP8AP2, CBX2, CBX4, CBX5, CBX8, CCDC22, CCDC8, CCN1, CCNA1, CCNA2, CCNF, CCP110, CD109, CD52, CD55, CD59, CDC20, CDC25A, CDC34, CDC73, CDCA8, CDH2, CDK1, CDKN1A, CDKN2A, CEACAM5, CEACAM7, CETN2, CFP, CFTR, CGA, CHD3, CHGB, CHM, CHML, CHRDL1, CHST10, CHST4, CHST8, CISH, CKAP4, CLSPN, CMAS, CNIH1, CNIH2, CNIH3, CNTN3, CNTN4, CNTN5, COG1, COG2, COG3, COG4, COG5, COG6, COG7, COG8, COL7A1, COMMD1, COMMD10, COMMD2, COMMD3, COMMD4, COMMD5, COMMD6, COMMD7, COMMD8, COMMD9, COP1, COPA, COPB1, COPB2, COPE, COPG1, COPG2, COPS2, COPS3, COPS4, COPS5, COPS6, COPS7A, COPS7B, COPS8, COPZ1, COPZ2, CP, CPM, CREBBP, CRPPA, CSF1, CSNK1D, CST3, CTBP1, CTR9, CTSA, CTSC, CTSZ, CUL1, CUL2, CUL3, CUL4A, CUL4B, CUL5, CUL7, CUL9, CYLD, DAD1, DAG1, DAXX, DBT, DCAF10, DCAF11, DCAF13, DCAF16, DCAF17, DCAF4, DCAF5, DCAF6, DCAF7, DCAF8, DCTN1, DCTN2, DCTN3, DCTN4, DCTN5, DCTN6, DCUN1D1, DCUN1D2, DCUN1D3, DCUN1D4, DCUN1D5, DDA1, DDB1, DDB2, DDOST, DDX17, DDX5, DERL1, DERL2, DHDDS, DHPS, DHRSX, DLAT, DLST, DMP1, DNAJC24, DNAJC3, DNMT1, DNMT3A, DNMT3B, DOHH, DOLK, DOLPP1, DPAGT1, DPH1, DPH2, DPH3, DPH5, DPH6, DPH7, DPM1, DPM2, DPM3, DPP3, DRG1, DRG2, DTL, DYNC1H1, DYNC1I1, DYNC1I2, DYNC1LI1, DYNC1LI2, DYNLL1, DYNLL2, EDEM1, EDEM2, EDEM3, EEF1A1, EEF1AKMT1, EEF1AKMT2, EEF2, EEF2KMT, EID3, EIF2AK2, EIF5A, EIF5A2, ELOB, ELOC, EMID1, ENAM, ENGASE, EP300, EPAS1, ERCC8, ESR1, ETF1, ETFB, ETFBKMT, EVA1A, F10, F2, F5, F7, F8, F9, FAM20A, FAM20C, FBN1, FBXL12, FBXL13, FBXL14, FBXL15, FBXL16, FBXL18, FBXL19, FBXL20, FBXL21P, FBXL22, FBXL3, FBXL4, FBXL5, FBXL7, FBXL8, FBXO10, FBXO11, FBXO15, FBXO17, FBXO2, FBXO21, FBXO22, FBXO27, FBXO30, FBXO31, FBXO32, FBXO4, FBXO40, FBXO41, FBXO44, FBXO6, FBXO7, FBXO9, FBXW10, FBXW11, FBXW12, FBXW2, FBXW4, FBXW5, FBXW7, FBXW8, FBXW9, FCGR3B, FCSK, FDX1, FEM1A, FEM1B, FEM1C, FGA, FGF23, FGG, FKBP8, FKRP, FKTN, FN1, FN3K, FN3KRP, FOLR1, FOLR2, FOXK1, FOXK2, FOXL2, FOXO4, FPGT, FSTL1, FSTL3, FUCA1, FUCA2, FUOM, FURIN, FUT3, FUT8, GALNT1, GALNT10, GALNT11, GALNT12, GALNT13, GALNT14, GALNT15, GALNT16, GALNT17, GALNT18, GALNT2, GALNT3, GALNT4, GALNT5, GALNT6, GALNT7, GALNT8, GALNT9, GALNTL5, GALNTL6, GAN, GANAB, GAS6, GATA3, GBF1, GCNT1, GCNT3, GCNT4, GCNT7, GCSH, GFPT1, GFPT2, GFUS, GGCX, GLB1, GMDS, GMPPA, GMPPB, GNE, GNPNAT1, GOLGA2, GOLGB1, GOLM1, GORASP1, GOSR1, GOSR2, GP2, GPAA1, GPC3, GPIHBP1, GPLD1, GPS1, GRIA1, H2AC1, H2AC11, H2AC12, H2AC14, H2AC18, H2AC20, H2AC21, H2AC25, H2AC4, H2AC6, H2AC7, H2BC1, H2BC11, H2BC12, H2BC13, H2BC14, H2BC15, H2BC17, H2BC18, H2BC21, H2BC26, H2BC3, H2BC4, H2BC5, H2BC9, H4C1, HCFC1, HDAC1, HDAC2, HDAC4, HDAC7, HERC2, HGS, HIC1, HIF1A, HIF3A, HIPK2, HK1, HLA-A, HLA-B, HLTF, HNRNPC, HNRNPK, HRC, HSP90B1, HSPA8, ICMT, IDE, IFIH1, IGFBP1, IGFBP3, IGFBP4, IGFBP5, IGFBP7, IKBKE, IKBKG, IL33, IL6, INCENP, ING2, INO80, INO80B, INO80C, INO80D, INO80E, INS, ITIH2, IZUMO1R, JMJD4, JMJD6, JMJD7, JOSD1, JOSD2, KAT2A, KAT2B, KBTBD13, KBTBD6, KBTBD7, KBTBD8, KCTD6, KCTD7, KDELR1, KDELR2, KDELR3, KDM1B, KDM8, KEAP1, KIN, KLHL11, KLHL13, KLHL2, KLHL20, KLHL21, KLHL22, KLHL25, KLHL3, KLHL41, KLHL42, KLHL5, KLHL9, KNG1, KTN1, L3MBTL2, LAMB1, LAMB2, LAMC1, LARGE1, LARGE2, LEO1, LGALS1, LHB, LIAS, LIPT1, LIPT2, LMAN1, LMAN1L, LMAN2, LMAN2L, LMO7, LRR1, LRRC41, LRRC49, LSAMP, LTBP1, LY6D, LY6E, LY6G6C, LY6G6D, LY6H, LY6K, LYPD1, LYPD2, LYPD3, LYPD4, LYPD5, LYPD6B, LYPD8, MAGT1, MAN1A1, MAN1A2, MAN1B1, MAN1C1, MAN2A1, MAN2A2, MANEA, MAP3K7, MARCHF6, MAT2B, MATN3, MAVS, MBD1, MBD5, MBD6, MBTPS1, MCFD2, MCRS1, MDC1, MDGA1, MDGA2, MDM2, MDM4, MELTF, MEN1, MEPE, METTL21A, METTL22, MFGE8, MGAT1, MGAT2, MGAT3, MGAT4A, MGAT4B, MGAT4C, MGAT5, MGAT5B, MIA2, MIA3, MITF, MLEC, MMRN1, MMRN2, MOGS, MPDU1, MPI, MRTFA, MSLN, MTA1, MUC1, MUC12, MUC13, MUC15, MUC16, MUC17, MUC19, MUC2, MUC20, MUC21, MUC3A, MUC3B, MUC4, MUC5AC, MUC5B, MUC6, MUC7, MUCL1, MUL1, MVD, MXRA8, MYC, MYSM1, NAE1, NAGK, NANP, NANS, NAPA, NAPB, NAPG, NCOA1, NCOA2, NCOR2, NDC1, NDUFAB1, NEDD8, NEGR1, NEU1, NEU2, NEU3, NEU4, NEURL2, NFE2L2, NFKB2, NFKBIA, NFRKB, NFU1, NGLY1, NICN1, NLRP3, NOD1, NOD2, NOP58, NOTUM, NPL, NPLOC4, NPM1, NR1H2, NR1H3, NR1H4, NR1I2, NR2C1, NR3C1, NR3C2, NR4A2, NR5A1, NR5A2, NRIP1, NRN1, NRN1L, NSF, NSMCE1, NSMCE2, NSMCE3, NSMCE4A, NTM, NTNG1, NTNG2, NUB1, NUCB1, NUDT14, NUP107, NUP133, NUP153, NUP155, NUP160, NUP188, NUP205, NUP210, NUP214, NUP35, NUP37, NUP42, NUP43, NUP50, NUP54, NUP58, NUP62, NUP85, NUP88, NUP93, NUP98, NUS1, OBSL1, OGFOD1, OGT, OPCML, OS9, OST4, OSTC, OTOA, OTUB1, OTUB2, OTUD3, OTUD5, OTUD7A, OTUD7B, OTULIN, P4HB, PAAF1, PAF1, PALB2, PARK7, PARP1, PCGF2, PCNA, PCSK9, PDIA3, PDIA6, PENK, PEX10, PEX12, PEX13, PEX14, PEX2, PEX5, PGAP1, PGM3, PGR, PHC1, PHC2, PHC3, PIAS1, PIAS2, PIAS3, PIAS4, PIGA, PIGB, PIGC, PIGF, PIGG, PIGH, PIGK, PIGL, PIGM, PIGN, PIGO, PIGP, PIGQ, PIGS, PIGT, PIGU, PIGV, PIGW, PIGX, PIGY, PIGZ, PLAUR, PLET1, PML, PMM1, PMM2, PNPLA2, POFUT2, POFUT3, POFUT4, POLB, POM121, POM121C, POMGNT1, POMGNT2, POMK, POMP, POMT1, POMT2, PPARA, PPARG, PPARGC1A, PPP6C, PPP6R1, PPP6R3, PREB, PRKCSH, PRKDC, PRKN, PRMT3, PRND, PROC, PROS1, PROZ, PRSS21, PRSS23, PRSS41, PSCA, PSMA1, PSMA2, PSMA3, PSMA4, PSMA5, PSMA6, PSMA7, PSMA8, PSMB1, PSMB10, PSMB11, PSMB2, PSMB3, PSMB4, PSMB5, PSMB6, PSMB7, PSMB8, PSMB9, PSMC1, PSMC2, PSMC3, PSMC4, PSMC5, PSMC6, PSMD1, PSMD10, PSMD11, PSMD12, PSMD13, PSMD14, PSMD2, PSMD3, PSMD4, PSMD5, PSMD6, PSMD7, PSMD8, PSMD9, PSME1, PSME2, PSME3, PSME4, PSMF1, PSMG1, PSMG2, PSMG3, PSMG4, PTEN, PTP4A2, PTRH2, PUM2, QSOX1, QTGAL, RAB10, RAB11A, RAB11B, RAB12, RAB13, RAB14, RAB15, RAB17, RAB18, RAB19, RAB1A, RAB1B, RAB20, RAB21, RAB22A, RAB23, RAB24, RAB25, RAB26, RAB27A, RAB27B, RAB29, RAB2A, RAB2B, RAB30, RAB31, RAB32, RAB33A, RAB33B, RAB34, RAB35, RAB36, RAB37, RAB38, RAB39A, RAB39B, RAB3A, RAB3B, RAB3C, RAB3D, RAB40A, RAB40B, RAB40C, RAB41, RAB42, RAB43, RAB44, RAB4A, RAB4B, RAB5A, RAB5B, RAB5C, RAB6A, RAB6B, RAB7A, RAB7B, RAB8A, RAB8B, RAB9A, RAB9B, RABGGTA, RABGGTB, RAD18, RAD21, RAD23A, RAD23B, RAD52, RAE1, RAET1G, RAET1L, RANBP2, RANGAP1, RARA, RBBP5, RBBP7, RBX1, RCCD1, RCE1, RCN1, RECK, RELA, RENBP, RFT1, RHOA, RHOT1, RIGI, RING1, RIOX1, RIOX2, RIPK1, RIPK2, RNF103, RNF123, RNF128, RNF135, RNF139, RNF144A, RNF146, RNF152, RNF168, RNF181, RNF185, RNF2, RNF20, RNF40, RNF5, RNF7, RORA, RPA1, RPL27A, RPL8, RPN1, RPN2, RPS2, RPS23, RPS27A, RPS6, RRAGA, RTF1, RTN4RL1, RTN4RL2, RUVBL1, RWDD1, RWDD3, RXRA, RXYLT1, SAE1, SAFB, SAR1B, SATB1, SATB2, SBSPON, SCFD1, SCG2, SCG3, SCMH1, SDC2, SEC13, SEC16A, SEC16B, SEC22A, SEC22B, SEC22C, SEC23A, SEC23IP, SEC24A, SEC24B, SEC24C, SEC24D, SEC31A, SEC31B, SEH1L, SEL1L, SELENOS, SEM1, SEMA5A, SEMA5B, SENP1, SENP2, SENP5, SENP8, SERPINA1, SERPINA10, SERPINC1, SERPIND1, SHISA5, SHPRH, SIAH2, SIN3A, SKIC8, SKP1, SKP2, SLC17A5, SLC35A1, SLC35A4, SLC35C1, SMAD1, SMAD2, SMAD3, SMAD4, SMAD7, SMC1A, SMC3, SMC5, SMC6, SMURF2, SNX3, SOCS2, SOCS3, SOCS5, SOCS6, SP100, SP3, SPACA4, SPARCL1, SPON1, SPON2, SPP1, SPP2, SPRN, SPSB1, SPSB2, SPSB3, SPSB4, SPTA1, SPTAN1, SPTB, SPTBN1, SPTBN2, SPTBN4, SPTBN5, SQSTM1, SRD5A3, SSPOP, ST3GAL1, ST3GAL2, ST3GAL3, ST3GAL4, ST3GAL5, ST3GAL6, ST6GAL1, ST6GAL2, ST6GALNAC1, ST6GALNAC2, ST6GALNAC3, ST6GALNAC4, ST6GALNAC5, ST6GALNAC6, ST8SIA1, ST8SIA2, ST8SIA3, ST8SIA4, ST8SIA5, ST8SIA6, STAG1, STAG2, STAM, STAM2, STAMBP, STAMBPL1, STC2, STS, STT3A, STT3B, STX17, STX5, SUDS3, SUMF1, SUMF2, SUMO1, SUMO2, SUMO3, SUZ12, SVBP, SYVN1, TAB1, TADA2B, TADA3, TAF10, TAF9B, TBC1D20, TDG, TECTA, TECTB, TEX101, TF, TFAP2A, TFAP2B, TFAP2C, TFG, TFPT, TGFA, TGFB1, TGFBR1, TGFBR2, TGOLN2, THBS1, THBS2, THRA, THRB, THSD1, THSD4, THSD7A, THSD7B, THY1, TIMP1, TMED10, TMED2, TMED3, TMED7, TMED9, TMEM115, TMEM129, TMEM132A, TMEM258, TNC, TNFAIP3, TNIP1, TNIP2, TNIP3, TNKS, TNKS2, TOMM20, TOMM70, TOP1, TOP2A, TOP2B, TOPORS, TP53, TP53BP1, TPGS1, TPGS2, TPR, TPST1, TPST2, TRAF2, TRAF3, TRAF6, TRAPPC1, TRAPPC10, TRAPPC2, TRAPPC2L, TRAPPC3, TRAPPC4, TRAPPC5, TRAPPC6A, TRAPPC6B, TRAPPC9, TRIM13, TRIM25, TRIM27, TRIM28, TRIM4, TRRAP, TTL, TTLL1, TTLL10, TTLL11, TTLL12, TTLL13, TTLL2, TTLL3, TTLL4, TTLL5, TTLL6, TTLL7, TTLL8, TTLL9, TUBA1A, TUBA1B, TUBA1C, TUBA3C, TUBA3D, TUBA3E, TUBB1, TUBB2A, TUBB2B, TUBB3, TUBB4A, TUBB4B, TUBB6, TUBB8, TUBB8B, TULP4, TUSC3, U2AF2, UAP1, UBA1, UBA2, UBA3, UBA52, UBA6, UBB, UBC, UBD, UBE2A, UBE2B, UBE2C, UBE2D1, UBE2D2, UBE2D3, UBE2E1, UBE2E3, UBE2F, UBE2G1, UBE2G2, UBE2H, UBE2I, UBE2J2, UBE2K, UBE2L3, UBE2M, UBE2N, UBE2Q2, UBE2R2, UBE2S, UBE2T, UBE2V2, UBE2W, UBE2Z, UBXN1, UBXN7, UCHL1, UCHL3, UCHL5, UFD1, UGGT1, UGGT2, UHRF2, UIMC1, ULBP2, UMOD, USO1, USP10, USP11, USP12, USP13, USP14, USP15, USP16, USP17L1, USP17L10, USP17L11, USP17L12, USP17L13, USP17L15, USP17L17, USP17L18, USP17L19, USP17L2, USP17L20, USP17L21, USP17L22, USP17L24, USP17L3, USP17L4, USP17L5, USP17L8, USP18, USP19, USP2, USP20, USP21, USP22, USP24, USP25, USP26, USP28, USP3, USP30, USP33, USP34, USP37, USP4, USP42, USP44, USP47, USP48, USP49, USP5, USP7, USP8, USP9X, VASH1, VASH2, VCAN, VCP, VCPIP1, VCPKMT, VDAC1, VDAC2, VDAC3, VDR, VGF, VHL, VNN1, VNN2, VWA1, WAC, WDR20, WDR48, WDR5, WDTC1, WFS1, WRN, WSB1, WSB2, XPC, XPNPEP2, XRCC4, YKT6, YOD1, YY1, ZBED1, ZBTB16, ZBTB35, ZC3H15, ZNF350, ZRANB1
Hepatitis B virus genes: X
Human herpesvirus 5 strain AD169 genes: US11